Organism: Burkholderia pseudomallei (strain 668)

Sub-pathway: D-glyceraldehyde 3-phosphate and glycerone phosphate from D-glucose
Step 2 of 4: Glucose-6-phosphate isomerase, gene pgi (BURPS668_2308), UniProt A3NAH2, EC 5.3.1.9
  alpha-D-glucose 6-phosphate = beta-D-fructose 6-phosphate [RHEA:11816]
  Location: Cytoplasm
  Evidence for the pathway: by sequence model

Sub-pathway: pyruvate from D-glyceraldehyde 3-phosphate
Step 3 of 5: 2,3-bisphosphoglycerate-dependent phosphoglycerate mutase, gene gpmA (BURPS668_0478), UniProt A3N5B0, EC 5.4.2.11
  (2R)-2-phosphoglycerate = (2R)-3-phosphoglycerate [RHEA:15901]
  Evidence for the pathway: by sequence model
Step 4 of 5: Enolase, gene eno (BURPS668_2577), UniProt A3NB82, EC 4.2.1.11
  (2R)-2-phosphoglycerate = phosphoenolpyruvate + H2O [RHEA:10164]
  Cofactors: Mg(2+)
  Location: Cytoplasm. Secreted. Cell surface
  Function: Catalyzes the reversible conversion of 2-phosphoglycerate (2-PG) into phosphoenolpyruvate (PEP). It is essential for the degradation of carbohydrates via glycolysis.
  Evidence for the pathway: by sequence model

Pathway: glycolysis (carbohydrate degradation) in Burkholderia pseudomallei (strain 668).
